Pathway: L-lysine biosynthesis via DAP pathway
Organism: Anaplasma marginale (strain Florida)

Class: Amino-acid biosynthesis

Sub-pathway: (S)-tetrahydrodipicolinate from L-aspartate
Step 3 of 4: 4-hydroxy-tetrahydrodipicolinate synthase, gene dapA (AMF_297), UniProt B9KI57, EC 4.3.3.7
  L-aspartate 4-semialdehyde + pyruvate = (2S,4S)-4-hydroxy-2,3,4,5-tetrahydrodipicolinate + H2O + H(+) [RHEA:34171]
  Location: Cytoplasm
  Evidence for the pathway: by sequence model

Sub-pathway: LL-2,6-diaminopimelate from (S)-tetrahydrodipicolinate (succinylase route)
Step 3 of 3: Succinyl-diaminopimelate desuccinylase, gene dapE (AMF_1021), UniProt B9KHC9, EC 3.5.1.18
  N-succinyl-(2S,6S)-2,6-diaminopimelate + H2O = (2S,6S)-2,6-diaminopimelate + succinate [RHEA:22608]
  Cofactors: Zn(2+), Co(2+)
  Function: Catalyzes the hydrolysis of N-succinyl-L,L-diaminopimelic acid (SDAP), forming succinate and LL-2,6-diaminopimelate (DAP), an intermediate involved in the bacterial biosynthesis of lysine and meso-diaminopimelic acid, an essential component of bacterial cell walls.
  Evidence for the pathway: by sequence model
